# hsa-miR-8077

Organism: Homo sapiens
Source: miRTarBase
Content: experimentally tested microRNA to target interactions; genes are those of the organism named

Weak evidence from HITS-CLIP, PMID 19536157 (1):
MAPK8IP2

Weak evidence from HITS-CLIP, PMID 22927820 (1):
- HNRNPU (heterogeneous nuclear ribonucleoprotein U)

Weak evidence from HITS-CLIP, PMID 23313552 (4):
- CHD9 (chromodomain helicase DNA binding protein 9)
- HNRNPA1 (heterogeneous nuclear ribonucleoprotein A1)
- HNRNPA1L2 (heterogeneous nuclear ribonucleoprotein A1 like 2)
- NUP210 (nucleoporin 210)

Weak evidence from HITS-CLIP, PMID 23824327 (6):
- EPB41L4B (erythrocyte membrane protein band 4.1 like 4B)
- HHAT (hedgehog acyltransferase)
- SENP8 (SUMO peptidase family member, NEDD8 specific)
- SNX9 (sorting nexin 9)
- TOMM20 (translocase of outer mitochondrial membrane 20)
- ZNF573 (zinc finger protein 573)

Weak evidence from HITS-CLIP, PMID 27418678 (2):
- BTBD19 (BTB domain containing 19)
- TTYH1 (tweety family member 1)

Weak evidence from PAR-CLIP, HITS-CLIP, PMID 21572407 (1):
SLC30A7

Weak evidence from PAR-CLIP, PMID 20371350 (2):
MRPS18B OTUD7B

Weak evidence from PAR-CLIP, PMID 21572407 (10):
NCOA4, ARF1, KIF3B, DYRK2, FEM1A, KIAA0408, MASTL, RPS6KA5, DSTN, ZNF200

Weak evidence from PAR-CLIP, PMID 22012620 (6):
ABHD15 CSTF1 EFNB2 FRK SV2B TMEM105

Weak evidence from PAR-CLIP, PMID 22100165 (6):
- SEMA5A (semaphorin 5A)
- GPHRB (golgi pH regulator B)
- GPHRA (golgi pH regulator A)
- CLIC5 (CLIC family member 5)
- TIMM8B (translocase of inner mitochondrial membrane 8 homolog B)
- KIF6 (kinesin family member 6)

Weak evidence from PAR-CLIP, PMID 23446348 (11):
- FGD6 (FYVE, RhoGEF and PH domain containing 6)
- ZNF12 (zinc finger protein 12)
- GABPB1 (GA binding protein transcription factor subunit beta 1)
- SH3BP4 (SH3 domain binding protein 4)
- WEE1 (WEE1 G2 checkpoint kinase)
- ARID2 (AT-rich interaction domain 2)
- EFCAB11 (EF-hand calcium binding domain 11)
- MIXL1 (Mix paired-like homeobox)
- TMEM59 (transmembrane protein 59)
- ZNF514 (zinc finger protein 514)
- F2RL3 (F2R like thrombin or trypsin receptor 3)

Weak evidence from PAR-CLIP, PMID 23592263 (9):
- BCL7B (BAF chromatin remodeling complex subunit BCL7B)
- FABP3 (fatty acid binding protein 3)
- IQSEC2 (IQ motif and Sec7 domain ArfGEF 2)
- ITPRIP (inositol 1,4,5-trisphosphate receptor interacting protein)
- PPP1R15B (protein phosphatase 1 regulatory subunit 15B)
- QDPR (quinoid dihydropteridine reductase)
- TMBIM6 (transmembrane BAX inhibitor motif containing 6)
- TUBB2A (tubulin beta 2A class IIa)
- VPS52 (VPS52 subunit of GARP complex)

Weak evidence from PAR-CLIP, PMID 26701625 (11):
- ADGRG1 (adhesion G protein-coupled receptor G1)
- ZNF584 (zinc finger protein 584)
- EIF4H (eukaryotic translation initiation factor 4H)
- PKM (pyruvate kinase M1/2)
- FGFR1 (fibroblast growth factor receptor 1)
- MAP1S (microtubule associated protein 1S)
- PRR27 (proline rich 27)
- CASP10 (caspase 10)
- IST1 (IST1 factor associated with ESCRT-III)
- SREBF1 (sterol regulatory element binding transcription factor 1)
- H4C5 (H4 clustered histone 5)

Weak evidence from PAR-CLIP, PMID 27292025 (6):
DSTYK, GPRIN2, KLF13, NEK3, PIK3CB, SOAT1
